A compound

## Properties
* Formula: C10H7NO4
* Exact mass: 205.0375
* Mol weight: 205.17

## Reactions
* 4-(2-Amino-5-hydroxyphenyl)-2,4-dioxobutanoate <=> this compound + H2O (R04914)

## Pathways
* Tryptophan metabolism (map00380)

This compound is 6-Hydroxykynurenate.
KEGG compound C05663
Also called: 6-Hydroxykynurenic acid; 4,6-Dihydroxyquinaldic acid

## Comment
* 6-Hydroxykynurenic acid (tautomer)

## Cross-references
* CAS: 3778-29-8
* PubChem: 7973
* ChEBI: 2195
* KNApSAcK: C00001540
* J-GLOBAL: J101.665B
